Phosphatidylethanolamine metabolism

Organism: Theileria parva Muguga
Source: Library of Apicomplexan Metabolic Pathways (LAMP)

Enzymes:
- Glycerol-3-phosphate O-acyltransferase; EC Number: 2.3.1.15; Gene id: TP01_0222
- Diacylglycerol O-acyltransferase; EC Number: 2.3.1.20; Gene id: TP01_0247
- 1-Acylglycerol-3-phosphate O-acyltransferase; EC Number: 2.3.1.51; Gene id: TP02_0668
- Diacylglycerol kinase; EC Number: 2.7.1.107; Gene id: TP02_0475
- Ethanolamine kinase; EC Number: 2.7.1.82; Gene id: TP01_0942
- Ethanolamine-phosphate cytidylyltransferase; EC Number: 2.7.7.14; Gene id: TP04_0187
- Phosphatidate cytidylyltransferase; EC Number: 2.7.7.41; Gene id: TP04_0048
- Cardiolipin synthetase; EC Number: 2.7.8.-; Gene id: TP04_0329
- Ethanolaminephosphotransferase; EC Number: 2.7.8.1; Gene id: TP01_1171
- CDP-diacylglycerol-glycerol-3-phosphate 3-phosphatidyltransferase; EC Number: 2.7.8.5; Gene id: TP01_1130
- Phospholipase A2; EC Number: 3.1.1.4; Gene id: TP01_1049
- Phospholipase A2; EC Number: 3.1.1.4; Gene id: TP03_0786
- Phospholipase A2; EC Number: 3.1.1.4; Gene id: TP04_0897
- Lysohospholipase; EC Number: 3.1.1.5; Gene id: TP01_0667
- Lysohospholipase; EC Number: 3.1.1.5; Gene id: TP01_1185
- Lysohospholipase; EC Number: 3.1.1.5; Gene id: TP03_0200
- Lysohospholipase; EC Number: 3.1.1.5; Gene id: TP03_0738
- Lysohospholipase; EC Number: 3.1.1.5; Gene id: TP03_0739
- Lysohospholipase; EC Number: 3.1.1.5; Gene id: TP04_0044
- Lysohospholipase; EC Number: 3.1.1.5; Gene id: TP04_0172
- Phosphatidylglycerophosphatase; EC Number: 3.1.3.27; Gene id: Missing in annotation
- Phospholipase C; EC Number: 3.1.4.3; Gene id: TP01_0775
- Glycerophosphodiester phosphodiesterase; EC Number: 3.1.4.46; Gene id: TP01_0659
- Phosphatidylserine decarboxylase; EC Number: 4.1.1.65; Gene id: TP01_1219
- Long-chain-fatty-acid-CoA-ligase; EC Number: 6.2.1.3; Gene id: TP01_0119
- Long-chain-fatty-acid-CoA-ligase; EC Number: 6.2.1.3; Gene id: TP01_0520
- Long-chain-fatty-acid-CoA-ligase; EC Number: 6.2.1.3; Gene id: TP02_0107
- Acyl-CoA binding protein; EC Number: none; Gene id: TP01_0067
- MSF-1; EC Number: none; Gene id: TP03_0643

Phospholipids are crucial components of the cell membrane bilayers. Most of these phospholipids are composed of a diglyceride (diacylglycerol) moiety, a phosphate group and a simple organic molecule such as choline, serine or ethanolamine. The anionic phosphate group and polar groups such as choline forms the hydrophilic head and the fatty acid chains in diacylglycerol forms the hydrophobic tails in the membrane bilayer. Phosphatidic acids with ethanolamine and serine attached are referred to as phosphatidylethanolamine (cephalin) and phosphatidylserine respectively. Phosphatidylethanolamine is found in all living cells and it is the principal phospholipid in bacteria.
The apicomplexan parasites, Plasmodium falciparum and Toxoplasma gondii can de novo synthesise phospholipids such as phosphatidylcholine, phosphatidylethanolamine and phosphatidylserine from choline, ethanolamine and serine respectively [1, 2]. The analysis of Piroplasma genomes showed that they can also de novo synthesise phosphatidylethanolamine from ethanolamine. The phosphatidylserine synthase enzyme of both type 1 (P. falciparum) and type 2 (T. gondii) is absent in these genomes suggesting the absence of the de novo biosynthesis of phosphatidylserine. The phosphatidylserine decarboxylase enzyme catalysing the conversion of phosphatidylserine to phosphatidylethanolamine is present in the gene models of Theileria species, although it is missing in the genome of Babesia bovis. The enzymes which belong to the catabolism branch of phosphatidylethanolamine metabolism and cardiolipin biosynthesis present in other apicomplexans are also present in Piroplasma. The phosphatidylethanolamine N-methyltransferase enzyme (2.1.1.17, produces monomethyl-phosphatidylethanolamine) present in T. gondii is absent in other apicomplexans including Piroplasma species.

Sources and fates of metabolites:
- substrate Ethanolamine, from Host
- substrate Fatty acid, from Host
- product Cardiolipin, used in Inner mitochondrial membrane
- substrate Glycerol-3P, from Glycolysis, Phosphatidylcholine metabolism
- product Triacylglycerol, used in Recycling of phospholipids, Storage in lipid bodies
- substrate Phosphatidylserine, from Host
